Organism: Homo sapiens

Ligands in cell-cell communication lists:
NLGN1 (Neuroligin-1): listed by Baccin 2019 (via LIANA), CellPhoneDB v5, CellTalkDB, Cellinker (via LIANA), ConnectomeDB2025, EMBRACE (via LIANA), LIANA consensus, LRdb, NicheNet v1, NicheNet v2, OmniPath ligrecextra, Ramilowski 2015, connectomeDB2020, iTALK; Signaling by Neuroligin; ligand-receptor; plasma membrane ligand; inferred from the human pair; literature supported; stimulation; PMID 29100073, 8576240, 18923512
NLGN2 (Neuroligin-2): listed by Baccin 2019 (via LIANA), CellPhoneDB v5, CellTalkDB, Cellinker (via LIANA), ConnectomeDB2025, EMBRACE (via LIANA), LIANA consensus, LRdb, NicheNet v1, NicheNet v2, OmniPath ligrecextra, Ramilowski 2015, connectomeDB2020, iTALK; Signaling by Neuroligin; ligand-receptor; plasma membrane ligand; inferred from the human pair; literature supported; stimulation; PMID 29100073, 8576240, 18923512
NXPH1 (Neurexophilin-1): listed by Baccin 2019 (via LIANA), CellTalkDB, Cellinker (via LIANA), ConnectomeDB2025, EMBRACE (via LIANA), HPMR (via LIANA), LIANA consensus, LRdb, NicheNet v1, NicheNet v2, OmniPath ligrecextra, Ramilowski 2015, connectomeDB2020, iTALK; secreted ligand; inferred from the human pair; literature supported; stimulation; PMID 26198319, 32196115, 9856994, 31566781
NLGN3 (Neuroligin-3): listed by Baccin 2019 (via LIANA), CellPhoneDB v5, CellTalkDB, ConnectomeDB2025, EMBRACE (via LIANA), LIANA consensus, LRdb, NicheNet v1, NicheNet v2, OmniPath ligrecextra, Ramilowski 2015, connectomeDB2020, iTALK; Signaling by Neuroligin; ligand-receptor; plasma membrane ligand; inferred from the human pair; literature supported; stimulation; PMID 29100073, 8576240, 18923512
NXPH3 (Neurexophilin-3): listed by Baccin 2019 (via LIANA), CellTalkDB, Cellinker (via LIANA), ConnectomeDB2025, EMBRACE (via LIANA), LIANA consensus, LRdb, NicheNet v1, NicheNet v2, OmniPath ligrecextra, Ramilowski 2015, connectomeDB2020, iTALK; secreted ligand; inferred from the human pair; literature supported; stimulation; PMID 26198319, 32196115, 9856994, 31566781
AFDN (Afadin): listed by CellTalkDB, Cellinker (via LIANA), OmniPath ligrecextra; PMID 9707552
MLLT4: listed by LRdb, Ramilowski 2015, iTALK; literature supported; PMID 9707552
CLSTN3 (Calsyntenin-3): listed by CellPhoneDB v5, ConnectomeDB2025; Signaling by Calsyntenin; ligand-receptor; inferred from the human pair; PMID 29100073, 32434929
DAG1 (Dystroglycan 1): listed by CellPhoneDB v5, ConnectomeDB2025; ligand-receptor; inferred from the human pair; PMID 29100073, 36997523
LRRTM1 (Leucine-rich repeat transmembrane neuronal protein 1): listed by CellPhoneDB v5, ConnectomeDB2025; Signaling by Leucine-Rich Repeat Transmembrane Neuronal Protein; ligand-receptor; inferred from the human pair; PMID 29100073, 20519524
LRRTM2 (Leucine-rich repeat transmembrane neuronal protein 2): listed by CellPhoneDB v5, ConnectomeDB2025; Signaling by Leucine-Rich Repeat Transmembrane Neuronal Protein; ligand-receptor; inferred from the human pair; PMID 29100073, 20519524
NLGN4X (Neuroligin-4, X-linked): listed by CellPhoneDB v5, NicheNet v2; Signaling by Neuroligin; ligand-receptor; PMID 29100073
NLGN4Y (Neuroligin-4, Y-linked): listed by CellPhoneDB v5, NicheNet v2; ligand-receptor; PMID 29100073
ADGRL1 (Adhesion G protein-coupled receptor L1): listed by ConnectomeDB2025; most lists have ligand and receptor the other way round; inferred from the human pair; PMID 22262843
C1QL2 (Complement C1q-like protein 2): listed by ConnectomeDB2025; inferred from the human pair; PMID 38358390
CBLN1 (Cerebellin-1): listed by ConnectomeDB2025; inferred from the human pair; PMID 36205393
CBLN2 (Cerebellin-2): listed by ConnectomeDB2025; inferred from the human pair; PMID 36205393
CLSTN1 (Calsyntenin-1): listed by CellPhoneDB v5; Signaling by Calsyntenin; ligand-receptor; PMID 29100073
CLSTN2 (Calsyntenin-2): listed by CellPhoneDB v5; Signaling by Calsyntenin; ligand-receptor; PMID 29100073
FGFR4 (Fibroblast growth factor receptor 4): listed by Cellinker (via LIANA)
FGFRL1 (Fibroblast growth factor receptor-like 1): listed by NicheNet v2
LRRTM3 (Leucine-rich repeat transmembrane neuronal protein 3): listed by CellPhoneDB v5; Signaling by Leucine-Rich Repeat Transmembrane Neuronal Protein; ligand-receptor; PMID 29100073
LRRTM4 (Leucine-rich repeat transmembrane neuronal protein 4): listed by CellPhoneDB v5; Signaling by Leucine-Rich Repeat Transmembrane Neuronal Protein; ligand-receptor; PMID 29100073
PTPRT (Receptor-type tyrosine-protein phosphatase T): listed by NicheNet v1; predicted
TNFRSF11B (Tumor necrosis factor receptor superfamily member 11B): listed by Cellinker (via LIANA)

Receptor: NRXN3
Protein name: Neurexin-3